Pathway figure: Results of Ingenuity pathway analysis
Paper: Proteomics and Pathway Analyses of the Milk Fat Globule in Sheep Naturally Infected by Mycoplasma agalactiae Provide Indications of the In Vivo Response of the Mammary Epithelium to Bacterial Infection   . Maria Filippa Addis, et al. Infect Immun. 2011 Sep;79(9):3833-3845. PMC3165467, F6
Text mining of the figure suggests these Homo sapiens genes: APOH, CRSA, ELANE

Caption: Results of Ingenuity pathway analysis. The highest-scoring networks for all differentially represented proteins (A) and for proteins overrepresented (B) and underrepresented (C) in infected sheep are illustrated. (A and B) Results for the highest-scoring network, i.e., cellular movement, hematological system development and function, and immune cell trafficking, are illustrated. (C) Results for the highest-scoring network, i.e., lipid metabolism, molecular transport, and small-molecule biochemistry, are illustrated. Red, overrepresented proteins; green, underrepresented proteins; white, proteins indicated by IPA as significantly associated with the reported network; continuous line, direct relationship; dotted line, indirect relationship. Color intensity represents the extent of differential protein abundance.
